Fatty acid desaturase 3 (gene FADS3, UniProt A4IFP3, BMDBP00002)

Organism: Bos taurus
Type: enzyme
EC: 1.14.19.-
General function: Lipid transport and metabolism
Specific function: Acts as a methyl-end fatty acyl coenzyme A (CoA) desaturase that introduces a cis double bond between the preexisting double bond and the terminal methyl group of the fatty acyl chain. Desaturates (11E)-octadecenoate (trans-vaccenoate) at carbon 13 to generate (11E,13Z)-octadecadienoate, likely participating in the biohydrogenation pathway of linoleic acid (LA) (18:2n-6).

Associated metabolites
Heme

Pathways
Lipid metabolism; Polyunsaturated fatty acid biosynthesis